Text mining of the figure suggests these Homo sapiens genes: TGFBR2, CD109, SMAD2, SMAD4, TF
Text mining of the figure suggests these Mus musculus genes: Tgfbr2, Cd109, Smad2, Smad4

Caption: CD109 and TGF-β signaling. TGF-β binds the TGF-βR2, which recruits and phosphorylates the TGF-βR1. Activated TGF-βR1 propagates the signal downstream by directly phosphorylating Smad2 and Smad3. Phosphorylated R-SMADs then form heteromeric complexes with Smad4, combined with transcription factors, regulate gene transcription and cell function. TGF-β receptors internalize via the clathrin-coated pits or the caveolar pathway. CD109 increases TGF-β binding to TGF-β receptors and promotes TGF-β receptor localization to the caveolae, ultimately increases TGF-β receptor endocytosis and facilitates TGF-β receptor degradation. The inhibitory effects of CD109 require Smad7 expression and Smurf2 ubiquitin ligase activity
Paper: CD109 and squamous cell carcinoma. Ruixia Qi, et al. J Transl Med. 2018;16:88. PMC5889571, F2
Pathway figure: CD109 and TGFB signaling
